Reaction: H+ + 2n NADPH + n Malonyl-CoA + Hexanoyl-CoA <-> 2n NADP+ + n+1 Coenzyme A + n CO2 + Long-chain fatty acid (SABIO-RK)